RO 3306
Homo sapiens, Comparative Toxicogenomics Database, MeSH C512984

RO 3306 results in increased expression of protein:
- BCL2L11, TP53 (PMID 24444383)

Interactions in context:
- MYC mutant form inhibits the reaction [RO 3306 results in increased expression of BCL2L11 protein] (PMID 24444383)
- [RO 3306 co-treated with MYC protein] results in increased expression of BCL2L11 protein (PMID 24444383)
- MYC mutant form inhibits the reaction [RO 3306 results in increased expression of TP53 protein] (PMID 24444383)
- MYC protein results in increased susceptibility to RO 3306 (PMID 24444383)
- [RO 3306 co-treated with MYC protein] results in increased expression of TP53 protein (PMID 24444383)

Effects on cell and tissue processes:
- MYC protein promotes the reaction [RO 3306 results in increased apoptotic process], in Breast, Cell Line, Tumor (PMID 24444383)
- RO 3306 affects the reaction [TACC3 protein affects apoptotic process], in Hep G2 Cells (PMID 37341435)
- RO 3306 affects the reaction [TACC3 protein affects apoptotic process], in Liver, Cell Line, Tumor (PMID 37341435)
- RO 3306 results in increased apoptotic process, in Breast, Cell Line, Tumor (PMID 24444383)
- RO 3306 results in increased apoptotic process, in Hep G2 Cells (PMID 37341435)
- RO 3306 results in increased apoptotic process, in Liver, Cell Line, Tumor (PMID 37341435)
- TACC3 protein affects the reaction [RO 3306 results in increased apoptotic process], in Hep G2 Cells (PMID 37341435)
- TACC3 protein affects the reaction [RO 3306 results in increased apoptotic process], in Liver, Cell Line, Tumor (PMID 37341435)
- RO 3306 affects the reaction [TACC3 protein affects cell migration], in Hep G2 Cells (PMID 37341435)
- RO 3306 affects the reaction [TACC3 protein affects cell migration], in Liver, Cell Line, Tumor (PMID 37341435)
- RO 3306 results in decreased cell migration, in Hep G2 Cells (PMID 37341435)
- RO 3306 results in decreased cell migration, in Liver, Cell Line, Tumor (PMID 37341435)
- TACC3 protein affects the reaction [RO 3306 results in decreased cell migration], in Hep G2 Cells (PMID 37341435)
- TACC3 protein affects the reaction [RO 3306 results in decreased cell migration], in Liver, Cell Line, Tumor (PMID 37341435)
- RO 3306 results in decreased cell population proliferation, in Breast, Cell Line, Tumor (PMID 24444383)
- RO 3306 affects the reaction [TACC3 protein affects cellular metabolic process], in Hep G2 Cells (PMID 37341435)
- RO 3306 affects the reaction [TACC3 protein affects cellular metabolic process], in Liver, Cell Line, Tumor (PMID 37341435)
- RO 3306 results in decreased cellular metabolic process, in Hep G2 Cells (PMID 37341435)
- RO 3306 results in decreased cellular metabolic process, in Liver, Cell Line, Tumor (PMID 37341435)
- TACC3 protein affects the reaction [RO 3306 results in decreased cellular metabolic process], in Hep G2 Cells (PMID 37341435)
- TACC3 protein affects the reaction [RO 3306 results in decreased cellular metabolic process], in Liver, Cell Line, Tumor (PMID 37341435)
- RO 3306 affects mitotic cell cycle process, in Hep G2 Cells (PMID 37341435)
- RO 3306 affects mitotic cell cycle process, in Liver, Cell Line, Tumor (PMID 37341435)
- [RO 3306 affects mitotic cell cycle process] which results in increased mitotic G2 phase, in Hep G2 Cells (PMID 37341435)
- [RO 3306 affects mitotic cell cycle process] which results in increased mitotic G2 phase, in Liver, Cell Line, Tumor (PMID 37341435)
- RO 3306 affects the reaction [[TACC3 protein affects mitotic cell cycle process] which affects mitotic G2 phase], in Hep G2 Cells (PMID 37341435)
- RO 3306 affects the reaction [[TACC3 protein affects mitotic cell cycle process] which affects mitotic G2 phase], in Liver, Cell Line, Tumor (PMID 37341435)
- TACC3 protein affects the reaction [[RO 3306 affects mitotic cell cycle process] which results in increased mitotic G2 phase], in Hep G2 Cells (PMID 37341435)
- TACC3 protein affects the reaction [[RO 3306 affects mitotic cell cycle process] which results in increased mitotic G2 phase], in Liver, Cell Line, Tumor (PMID 37341435)
